Types of Beta-arrestin-dependent, G-protein-independent signals
β-arrestins and heterotrimeric G-proteins: collaborators and competitors in signal transduction. K DeFea. Br J Pharmacol. 2008 Mar;153(Suppl 1):S298-S309. PMC2268080, F1

Types of β-arrestin-dependent, G-protein-independent signals. (a) Differential localization of ERK1/2. β-Arrestins can activate ERK1/2 downstream of numerous GPCRs and effectively ‘steal' the kinases away the G-protein-dependent pathway. In the case of PAR-2 and AT1R, signalling through Gαq leads to mobilization of intracellular Ca2+, activation of conventional PKCs and Ras-dependent activation of the MAPK module (Raf-1, MEK1/2 and ERK1/2). The activated ERKs translocate to the nucleus where they phosphorylate transcription factors (TF) leading to gene expression and proliferation. When activated through β-arrestins, the entire MAPK module is scaffolded onto the β-arrestin-bound receptor, forming an ‘endosomal scaffold' that promotes prolonged activation of ERK1/2 at the membrane or within the cytosol preventing the transcriptional and proliferative effects and promoting cytoskeletal reorganization and chemotaxis. (b) Opposing signalling: PAR-2 to PI3K. PAR-2 can both activate and inhibit PI3K in a cell-type-specific fashion, depending on the expression level of β-arrestins. Activation of the classical Gaq/Ca2+pathway leads to increased activity of the p110 catalytic subunit of PI3K, leading to generation of PIP3. Recruitment of β-arrestins leads to the formation of a unique endosomal scaffold containing the regulatory (p85) and catalytic PI3K subunits. Binding to β-arrestins directly inhibits PI3K activity. (c) Synergistic signalling: AT1R and RhoA. AT1R activates RhoA, leading to stress fibre formation, through activation of the RhoA effector ROCK. Both β-arrestin-dependent recruitment to the receptor and coupling to Gαq are required for RhoA activation and subsequent stress fibre formation, indicating a convergence of the two pathways at the level of RhoA. AT1R, type I angiotensin II receptor; GPCR, G-protein-coupled receptor; MAPK, mitogen-activated protein kinase; PAR, protease-activated receptor.
